Glycine regulon
Shewanella sediminis HAW-EB3, RegPrecise 3

Biological process: Glycine metabolism
Effector: Glycine
Regulator family: RF00504
Regulog: Glycine - Shewanellaceae
Regulator type: RNA regulatory element
Size: 1 genes in 1 operons
Method: comparative genomics reconstruction; positions are relative to the first gene's start codon

Regulated operons:
Operon glyP
  Element: GATGAAGGTAGCAGG... at -476 (score 23.1); TGGACGAGCCTCTGG... at -324 (score 52.2)
  glyP (Ssed_3886): Sodium/glycine symporter GlyP
